Pathway: L-methionine biosynthesis via de novo pathway
Organism: Lactococcus lactis subsp. cremoris (strain SK11)

Class: Amino-acid biosynthesis

Sub-pathway: L-methionine from L-homocysteine (MetE route)
Step 1 of 1: 5-methyltetrahydropteroyltriglutamate--homocysteine methyltransferase, gene metE (LACR_1368), UniProt Q02YT3, EC 2.1.1.14
  5-methyltetrahydropteroyltri-L-glutamate + L-homocysteine = tetrahydropteroyltri-L-glutamate + L-methionine [RHEA:21196]
  Cofactors: Zn(2+)
  Function: Catalyzes the transfer of a methyl group from 5-methyltetrahydrofolate to homocysteine resulting in methionine formation.
  Evidence for the pathway: by sequence model
